# galactosamine PTS system EIIC component
KEGG ortholog K10985
Symbol: agaC

[Reactions catalysed]
  D-Galactosamine + Protein N(pi)-phospho-L-histidine <=> D-Galactosamine 6-phosphate + Protein histidine (R08367)

[Pathways]
  Galactose metabolism (map00052)
  Amino sugar and nucleotide sugar metabolism (map00520)
  Metabolic pathways (map01100)
  Phosphotransferase system (PTS) (map02060)

[Functional classification]
  KEGG Orthology (KO) > Brite Hierarchies > Protein families: signaling and cellular processes > Transporters
  Transporters > Phosphotransferase system (PTS) > Enzyme II > Galactosamine-specific II component

[Genes in model organisms]
  Escherichia coli K-12 MG1655: agaC

[Cross-references]
  COG: COG3715
  GO: 0008982
  TC: 4.A.6.1.5

[References]
  Reizer J et al. Novel phosphotransferase genes revealed by bacterial genome sequencing: a gene cluster encoding a putative N-acetylgalactosamine metabolic pathway in Escherichia coli. Microbiology 142 ( Pt 2):231-50 (1996) PMID:8932697
  Brinkkotter A et al. Pathways for the utilization of N-acetyl-galactosamine and galactosamine in Escherichia coli. Mol Microbiol 37:125-35 (2000) doi:10.1046/j.1365-2958.2000.01969.x
